SynGO synapse annotation of Rps27
GO-CAM causal activity model. Organism: Rattus norvegicus.
Rationale: Average enrichment of 40S ribosomal protein S27 in docked synaptic vesicles vs. free vesicles is 4.1 fold (Table S1) and about 1.4 fold in VGLUT1 vs. VGAT positive terminals. 8/8/2017 Pim - Protein is considererd as a marker protein of ribosomes.. Experimental description: To isolate docking complexes from rat brain, we first prepared synaptosomes and subjected them to limited proteolysis to dissociate pre- and postsynaptic membranes (Figure 1A). p. 286

Annotated activities:
1. activity of Rps27 [cell fractionation, immunodetection assay, mass spectrometry: PMID 23622064]
   occurs in: presynapse (part of glutamatergic synapse (part of brain)) [PMID 23622064]

2. activity of Rps27 [cell fractionation, immunodetection assay, mass spectrometry: PMID 23622064]
   occurs in: presynapse (part of GABA-ergic synapse (part of brain)) [PMID 23622064]

Gene products: Rps27